Increased, adenosquamous carcinomas of endometrium
Key event 1070, AOP-Wiki

Level of organisation: Tissue
Organ: endometrium
Component: object adenosquamous carcinoma (D018196), action increased
Component: process Endometrial carcinoma (HP:0012114), object adenosquamous carcinoma (D018196), action increased
Upstream events: Endometrial squamous metaplasia, Increase; Increase, Hyperplasia (glandular epithelial cells of endometrium)
Taxa (evidence): Homo sapiens (high), Mus musculus (high), Rattus norvegicus (high), mammals (low)
Life stages: Adult, reproductively mature (high)
Sex: Female (high)

Part of:
- Early-life estrogen receptor agonism leading to endometrial adenosquamous carcinoma via promotion of sine oculis homeobox 1 progenitor cells (AOP 167, as adverse outcome)

How it works:
An adenosquamous carcinoma of the endometrium is one which contains both malignant glandular and malignant squamous components (Haqqani & Fox 1976). They occur in the epithelial compartment of the endometrium. The epithelial lining is affected by hormonal changes and cyclical regeneration in normal physiology. In cancer, it becomes the site of malignant epithelial proliferation, including divergent differentiation paths; glandular and squamous.

How it is measured or detected:
OECD (2007), Test No. 440: Uterotrophic Bioassay in Rodents: A short-term screening test for oestrogenic properties, OECD Guidelines for the Testing of Chemicals, Section 4, OECD Publishing, Paris, https://doi.org/10.1787/9789264067417-en
Primarily measured through histopathological examination including:
- Tissue sampling (biopsy, curettage, or hysterectomy specimen)
- Hematoxylin and Eosin staining
- Immunohistochemistry to confirm the nature of each component via marker profiling.

Taxonomic applicability:
Taxonomic Applicability
Endometrial adenosquamous carcinoma has been described in:
- Humans
- Rats and mice (Dixon et al., 2014)
While there isn’t confirmed experimental evidence of endometrial adenosquamous carcinoma in non-humans, mice or rats, there are some mechanistic arguments to support the idea that it is possible in other species. Such as:
- All simple epithelial tissues express certain types of keratin, which is a hallmark of squamous cells (Wonodirekso et al., 1993)
- Mammals share similar basic endometrial epithelial architecture and cellular differentiation programs are broadly conserved (Cooper 2000).
Lifestage Applicability
Endometrial adenosquamous carcinoma predominantly affects adults in the peri and post-menopause stages. One epidemiological study in humans reported onset in the 30-49 yr old age group (32.5% of cases), highest levels at 50-69 yrs old (44% of cases), and falling at 70-89 yrs old (20.4% of cases) (Benesch et al., 2024). Another histopathologic review of all cases of endometrial carcinoma diagnosed in Norway between 1970 and 1978 showed that the mean age for patients with adenosquamous carcinoma was 62.8 years with a range of 43 to 84 years (Abeler & Kjørstad 1992).
Sex Applicability
Endometrial adenosquamous carcinoma is a female only condition, as it affects the endometrium, which the lining of the uterus.

References:
Abeler, V. M., & Kjørstad, K. E. (1992). Endometrial adenocarcinoma with squamdus cell differentiation. Cancer, 69(2), 488-495.
Benesch, M. G., Ramos-Santillan, V. O., Rog, C. J., Nelson, E. D., & Takabe, K. (2024). Epidemiology of adenosquamous carcinomas. World Journal of Oncology, 15(3), 432.
Cooper GM. The Cell: A Molecular Approach. 2nd edition. Sunderland (MA): Sinauer Associates; 2000. Signaling in Development and Differentiation. Available from: https://www.ncbi.nlm.nih.gov/books/NBK9918/
Dixon, D., Alison, R., Bach, U., Colman, K., Foley, G. L., Harleman, J. H., ... & Yoshida, M. (2014). Nonproliferative and proliferative lesions of the rat and mouse female reproductive system. Journal of toxicologic pathology, 27(3-4 Suppl), 1S.
Haqqani, M. T., & Fox, H. (1976). Adenosquamous carcinoma of the endometrium. Journal of clinical pathology, 29(11), 959-966.
Wonodirekso, S., Au, C. L., Hadisaputrat, W., Affandi, B., & Rogers, P. A. (1993). Cytokeratins 8, 18 and 19 in endometrial epithelial cells during the normal menstrual cycle and in women receiving Norplant®. Contraception, 48(5), 481-493.